imidazolone
Bos taurus, Comparative Toxicogenomics Database, MeSH C117197

Interactions in context:
- [Copper co-treated with Ascorbic Acid co-treated with ALB protein] promotes the reaction [Glyoxal binds to imidazolone] (PMID 17390397)
